# Nasal Type Extranodal NK/T-Cell Lymphoma
Organism: Homo sapiens
Source: DisGeNet, disease

Members (2):
CFLAR, JAK3